conserved hypothetical protein (PA2595)

Organism: Pseudomonas aeruginosa PAO1
Location: Unknown
General function: sulfur compound metabolic process, transport

Gene Ontology
Component: membrane
Process: sulfur compound metabolic process; transport